Equation: dodecanoyl-CoA + oxaloacetate + H2O = (2S,3S)-2-hydroxytridecane-1,2,3-tricarboxylate + CoA + H(+)
Left side:
- dodecanoyl-CoA [lauroyl-CoA(4−)]: CHEBI:57375; formula C33H54N7O17P3S, charge -4; SMILES CCCCCCCCCCCC(=O)SCCNC(=O)CCNC(=O)[C@H](O)C(C)(C)COP(=O)([O-])OP(=O)([O-])OC[C@H]1O[C@@H](n2cnc3c(N)ncnc32)[C@H](O)[C@@H]1OP(=O)([O-])[O-]
- oxaloacetate [oxaloacetate(2−)]: CHEBI:16452; formula C4H2O5, charge -2; SMILES O=C([O-])CC(=O)C(=O)[O-]
- H2O [water]: CHEBI:15377; formula H2O, charge 0; SMILES O
Right side:
- (2S,3S)-2-hydroxytridecane-1,2,3-tricarboxylate: CHEBI:57430; formula C16H25O7, charge -3; SMILES CCCCCCCCCC[C@H](C(=O)[O-])[C@@](O)(CC(=O)[O-])C(=O)[O-]
- CoA [coenzyme A(4−)]: CHEBI:57287; formula C21H32N7O16P3S, charge -4; SMILES CC(C)(COP(=O)([O-])OP(=O)([O-])OC[C@H]1O[C@@H](n2cnc3c(N)ncnc32)[C@H](O)[C@@H]1OP(=O)([O-])[O-])[C@@H](O)C(=O)NCCC(=O)NCCS
- H(+) [hydron]: CHEBI:15378; formula H, charge 1; SMILES [H+]
Reaction SMILES (left to right): CCCCCCCCCCCC(=O)SCCNC(=O)CCNC(=O)[C@H](O)C(C)(C)COP(=O)([O-])OP(=O)([O-])OC[C@H]1O[C@@H](N2C=NC3=C2N=CN=C3N)[C@H](O)[C@@H]1OP(=O)([O-])[O-].O=C([O-])CC(=O)C(=O)[O-].[H]O[H]>>CCCCCCCCCC[C@H](C(=O)[O-])[C@@](O)(CC(=O)[O-])C(=O)[O-].CC(C)(COP(=O)([O-])OP(=O)([O-])OC[C@H]1O[C@@H](N2C=NC3=C2N=CN=C3N)[C@H](O)[C@@H]1OP(=O)([O-])[O-])[C@@H](O)C(=O)NCCC(=O)NCCS.[H+]
Status: approved, chemically balanced.

Literature: PMID:5719165, PMID:5099208

Enzyme classification: EC 2.3.3.2, decylcitrate synthase
Gene Ontology function: GO:0050457 decylcitrate synthase activity
Cross-references: MetaCyc DECYLCITRATE-SYNTHASE-RXN; KEGG R03735
Rhea entry RHEA:16605.
